Relations of Homo sapiens SNORD79 in Comparative Toxicogenomics Database, through Pathway Commons

SNORD79 is affected by (-)-epigallocatechin 3-gallate [PMID 22079256]; 17beta-estradiol [PMID 31614463]; paracetamol [PMID 22230336]; potassium chromate [PMID 22079256]; valproic acid [PMID 29154799].